Curated chemical-gene interactions, Comparative Toxicogenomics Database
Organism: Mus musculus

The compound results in increased expression of mRNA:
- Btg2, Cbr3, Ephx1, Perp (PMID 21382384)
- Bscl2, Srxn1 (PMID 22003191)
- Ddit3 (PMID 10542372)

The compound results in increased activity of protein:
- Casp3, Casp9 (PMID 16019050)

The compound results in decreased expression of protein:
- Bcl2 (PMID 16019050)

The compound results in increased expression of protein:
- Orm2 (PMID 20025956)

The compound affects the localization of protein:
- Tbpl1 (PMID 17085973)

Interactions in context:
- APAF1 protein affects the susceptibility to the compound (PMID 16019050)
- NFE2L2 protein affects the reaction [the compound results in increased expression of BTG2 mRNA] (PMID 22003191)
- TRP53 protein affects the reaction [the compound results in increased expression of BTG2 mRNA] (PMID 22003191)
- NFE2L2 protein affects the reaction [the compound results in increased expression of SRXN1 mRNA] (PMID 22003191)
- NFE2L2 protein results in decreased susceptibility to the compound (PMID 20932822)
- the compound promotes the reaction [TBPL1 protein binds to PCNA promoter] (PMID 17085973)
- [Acetylcysteine affects the abundance of Reactive Oxygen Species] inhibits the reaction [the compound results in increased expression of SRXN1 mRNA] (PMID 22003191)

Effects on cell and tissue processes:
- the compound results in increased cellular response to DNA damage stimulus (PMID 27497765)
- usnic acid inhibits the reaction [the compound results in increased cellular response to DNA damage stimulus] (PMID 27497765)
- bisphenol A promotes the reaction [the compound results in increased negative regulation of DNA repair], in Macrophages (PMID 33239236)
- the compound results in increased negative regulation of DNA repair, in Macrophages (PMID 33239236)
- the compound results in increased positive regulation of cell death, in Myoblasts, Cell Line (PMID 21215799)
- Resveratrol inhibits the reaction [the compound results in increased positive regulation of cell death], in Myoblasts, Cell Line (PMID 21215799)

Compound: Methyl Methanesulfonate (MeSH D008741)
